2-Octaprenyl-3-methyl-5-hydroxy-6-methoxy-1,4-benzoquinol (5 repeating units) (cpd15200) in ModelSEED biochemistry

formula C38H58O4, charge 0, mass 578.0

BiGG 2omhmbl_5

Formed in:
- 0.5 O2 + 2-Octaprenyl3-methyl-6-methoxy-1,4-benzoquinol (5 repeating units) <=> 2-Octaprenyl-3-methyl-5-hydroxy-6-methoxy-1,4-benzoquinol (5 repeating units) (rxn09571)
Consumed in:
- S-Adenosyl-L-methionine + 2-Octaprenyl-3-methyl-5-hydroxy-6-methoxy-1,4-benzoquinol (5 repeating units) <=> S-Adenosyl-homocysteine + H+ + Ubiquinol-6 (rxn09575)